L-arginine degradation via ADI pathway in Mycobacterium bovis (strain ATCC BAA-935 / AF2122/97)

Class: Amino-acid degradation

Sub-pathway: carbamoyl phosphate from L-arginine
Step 1 of 2: Arginine deiminase, gene arcA (BQ2027_MB1028), UniProt P63552, EC 3.5.3.6
  L-arginine + H2O = L-citrulline + NH4(+) [RHEA:19597]
  Location: Cytoplasm
